Candidate Homo sapiens genes, from OCR of the figure and alias matching: WNT5A, WNT3A, ROR1, ROR2, LRP1, LRP6, LRP5, CTNNB1, SOX5, SOX6, SOX9, RUNX2, ACAN, COL2A1, MMP13

Caption: Schematic representation of the Wingless and Int-1 (WNT) signaling pathways and their role during the osteochondrogenic transition of synthetic vascular smooth muscle cells (VSMC). (A) Chronic inflammation stands at the beginning of early atherogenesis and initiates the β-catenin-independent WNT signal transmission, which sparks the osteochondrogenic differentiation of VSMC. Transforming growth factor β (TGFβ) binds to the low-density lipoprotein receptor 1 (LRP1), leading to the expression of WNT5a through an unknown mechanism in VSMC. WNT5a, mainly originates from surrounding macrophages and binds to frizzled receptors (FZD) and receptor tyrosine kinase-like orphan receptors 1 or 2 (ROR1/2). This activation induces the WNT/Ca2+pathway involving Ca2+/calmodulin-dependent protein kinase II (CaMKII) and Calcineurin (CaN). Subsequently, CaN dephosphorylates the nuclear factor of activated T-cells (NF-AT), leading to the translocation of NF-AT to the nucleus where it initiates the transcription of the chondrogenic determinant SRY-box transcription factor 9 (SOX9), inducing the expression of extracellular matrix proteins like Aggrecan (ACAN), Collagen type II alpha (COL2A1), SOX5, and SOX6. (B) In late atherogenesis, conditions like hyperphosphatemia increase WNT/β-catenin signaling activity by inducing the expression of WNT/β-catenin ligands such as WNT3a. Binding of WNT3a to FZDs, co-activates lipoprotein receptor-related protein 5 or 6 (LRP5/6) inducing the recruitment of dishelved (DVL) protein to the receptor complex. Subsequently, DVL binds the β-catenin destruction complex, containing glycogen synthase kinase 3β (GSK3β), axin, adenomatous polyposis coli (APC) and casein kinase-1 (CK-1). This leads to an accumulation of β-catenin in the cytoplasm, followed by its translocation to the nucleus where it forms a complex with T-cell factor/lymphoid enhancer factor (TCF/LEF) to induce transcription of the osteogenic determinant runt-related transcription factor 2 (RUNX2) and the PPARγ inhibitor Cyclin D1. RUNX2 controls the transcription of osteogenic factors such as Osteocalcin (OCN), Osterix (OSX), Osteopontin (OPN), matrix metalloprotease 13 (MMP13), and alkaline phosphatase (ALP).
Paper: The Interplay of WNT and PPARγ Signaling in Vascular Calcification. Stefan Reinhold, et al. Cells. 2020 Dec;9(12):2658. PMC7763279, F2
Pathway figure: Wingless and Int-1 (WNT) signaling pathways and their role during the osteochondrogenic transition of synthetic vascular smooth muscle cells (VSMC)
